Relations of Homo sapiens IQCJ-SCHIP1 in Comparative Toxicogenomics Database, through Pathway Commons

IQCJ-SCHIP1 is affected by Silver [PMID 28959546]; cisplatin [PMID 27392435].